Curated chemical-gene interactions, Comparative Toxicogenomics Database
Organism: Musca domestica

The compound results in decreased activity of protein:
- ACHE (PMID 12803484)

Interactions in context:
- ACHE protein mutant form results in decreased susceptibility to the compound (PMID 12803484)

Compound: Trichlorfon (MeSH D014236)
